Reaction: a 1,2-diacyl-3-O-(beta-D-glucopyranosyl)-sn-glycerol = a 1,2-diacyl-3-O-(beta-D-galactopyranosyl)-sn-glycerol
Mass and charge balanced.
Compounds:
- a 1,2-diacyl-3-O-(beta-D-glucopyranosyl)-sn-glycerol (MNXM726130; metacycM:D-Glucosyl-12-diacyl-glycerols), C11H16O10*2, charge 0, SMILES [*]C(=O)OC[C@H](CO[C@@H]1O[C@H](CO)[C@@H](O)[C@H](O)[C@H]1O)OC([*])=O
- a 1,2-diacyl-3-O-(beta-D-galactopyranosyl)-sn-glycerol (MNXM741361; metacycM:D-Galactosyl-12-diacyl-glycerols), C11H16O10*2, charge 0, SMILES [*]C(=O)OC[C@H](CO[C@@H]1O[C@H](CO)[C@H](O)[C@H](O)[C@H]1O)OC([*])=O

The same reaction in each source database:
- MetaCyc: a 1,2-diacyl-3-O-(beta-D-glucopyranosyl)-sn-glycerol => a 1,2-diacyl-3-O-(beta-D-galactopyranosyl)-sn-glycerol

Names: monoglucosyldiacylglycerol epimerase
EC numbers: 5.1.3.34 (monoglucosyldiacylglycerol epimerase)
Source identifiers: MetaCyc RXN-16647
MetaNetX MNXR150992
